Pathway figure: Neurobiological Mechanisms of Pain in Sickle Cell Disease
Paper: Neurobiological Mechanisms of Pain in Sickle Cell Disease. Zaijie J. Wang, et al. Hematology Am Soc Hematol Educ Program. ;2010:403-408. PMC3650026, F1

Caption: Steroids inhibit production of arachidonic acid, thereby blocking synthesis of leukotrienes and prostaglandins. Ketoprophen is believed to block production of 5-lipooxygenase and cyclooxygenase. Aspirin and nonsteroidal anti-inflammatory drugs block conversion of cyclo-oxygenase to prostaglandins and thromboxane A2. Trilisate blocks production of prostagandins (PG) E2 and F2, but not I2 or thromboxane A2. © 2001 D.J. Wilkie, used with permission.
